Organism: Mus musculus
Source: miRTarBase
Content: experimentally tested microRNA to target interactions; genes are those of the organism named

Weak evidence from HITS-CLIP聽, PMID 24038734 (2):
Fut1, Mill2

microRNA: hsa-miR-6511a-5p
